Biotin biosynthesis in Marinomonas sp. (strain MWYL1)

Class: Cofactor biosynthesis

Member: Malonyl-[acyl-carrier protein] O-methyltransferase, gene bioC (Mmwyl1_3454), UniProt A6W0X8, EC 2.1.1.197
  malonyl-[ACP] + S-adenosyl-L-methionine = malonyl-[ACP] methyl ester + S-adenosyl-L-homocysteine [RHEA:17105]
  Evidence for the pathway: by sequence model
Member: 8-amino-7-oxononanoate synthase, gene bioF (Mmwyl1_3456), UniProt A6W0Y0, EC 2.3.1.47
  6-carboxyhexanoyl-[ACP] + L-alanine + H(+) = (8S)-8-amino-7-oxononanoate + holo-[ACP] + CO2 [RHEA:42288]
  Cofactors: pyridoxal 5'-phosphate
  Evidence for the pathway: by sequence model

Sub-pathway: biotin from 7,8-diaminononanoate
Step 2 of 2: Biotin synthase, gene bioB (Mmwyl1_3457), UniProt A6W0Y1, EC 2.8.1.6
  (4R,5S)-dethiobiotin + (sulfur carrier)-SH + 2 reduced [2Fe-2S]-[ferredoxin] + 2 S-adenosyl-L-methionine = (sulfur carrier)-H + biotin + 2 5'-deoxyadenosine + 2 L-methionine + 2 oxidized [2Fe-2S]-[ferredoxin] [RHEA:22060]
  Cofactors: [4Fe-4S] cluster, [2Fe-2S] cluster
  Function: Catalyzes the conversion of dethiobiotin (DTB) to biotin by the insertion of a sulfur atom into dethiobiotin via a radical-based mechanism.
  Evidence for the pathway: by sequence model
